# Pde3b (phosphodiesterase 3B)

Organism: Rattus norvegicus
Source: PhosphoSitePlus regulatory sites

Modified sites with a known effect (2):
- S279 phosphorylation: VIRPRRRsSCVSLGE | function: molecular association, regulation | protein binding: 14-3-3 beta (induced) | PMID 12453887
- S302 phosphorylation: GKMFRRPsLPCISRE | function: molecular association, regulation; enzymatic activity, induced | protein binding: 14-3-3 beta (induced) | PMID 12453887; 8626720

Protein type: EC 3.1.4.17; Membrane protein, integral; Membrane protein, multi-pass; Nucleotide Metabolism - purine; Phosphodiesterase
UniProt: Q63085
